MNXR186515: reaction in the MetaNetX namespace

Reaction: 1-(9Z)-octadecenoylglycerone 3-phosphate (MNXM32961) + NADPH (MNXM738702) = NADP(+) (MNXM5) + 1-Acyl-sn-glycerol 3-phosphate (MNXM728511)
Not balanced or not checked.
Compounds:
- 1-(9Z)-octadecenoylglycerone 3-phosphate (MNXM32961; chebi:77492), C21H37O7P, charge -2, SMILES CCCCCCCC/C=C\CCCCCCCC(=O)OCC(=O)COP(=O)([O-])[O-]
- NADPH (MNXM738702; chebi:57783), C21H26N7O17P3, charge -4, SMILES NC(=O)C1=CN([C@@H]2O[C@H](COP(=O)([O-])OP(=O)([O-])OC[C@H]3O[C@@H](N4C=NC5=C4N=CN=C5N)[C@H](OP(=O)([O-])[O-])[C@@H]3O)[C@@H](O)[C@H]2O)C=CC1
- NADP(+) (MNXM5; chebi:58349), C21H25N7O17P3, charge -3, SMILES NC(=O)C1=CC=C[N+]([C@@H]2O[C@H](COP(=O)([O-])OP(=O)([O-])OC[C@H]3O[C@@H](N4C=NC5=C4N=CN=C5N)[C@H](OP(=O)([O-])[O-])[C@@H]3O)[C@@H](O)[C@H]2O)=C1
- 1-Acyl-sn-glycerol 3-phosphate (MNXM728511; seedM:cpd00517), C4H6O7P*, charge -2, SMILES [*]C(=O)OC[C@@H](O)COP(=O)([O-])[O-]

The same reaction in each source database:
- ModelSEED rxn45807: NADP + 1-Acyl-sn-glycerol 3-phosphate = NADPH + H+ + Oleoylglycerone phosphate
